Possible Caenorhabditis elegans genes, matched automatically to the figure's text: mir-355, daf-2, daf-16

Caption: . A diagram showing the mir-355 mediated signaling pathway in the control of MWCNTs toxicity in nematodes.
Paper: A MicroRNA-Mediated Insulin Signaling Pathway Regulates the Toxicity of Multi-Walled Carbon Nanotubes in Nematode Caenorhabditis elegans. Yunli Zhao, et al. Sci Rep. 2016;6:23234. PMC4794644, F7
Pathway figure: A MicroRNA-Mediated Insulin Signaling Pathway Regulates the Toxicity of Multi-Walled Carbon Nanotubes in Nematode Caenorhabditis elegans
